Relations of Homo sapiens COL20A1 in Comparative Toxicogenomics Database, through Pathway Commons

COL20A1 is affected by 4,4'-sulfonyldiphenol [PMID 31601247]; Aflatoxin B2 alpha [PMID 30157460]; Delta(9)-tetrahydrocannabinol [PMID 29691375]; aflatoxin B1 [PMID 30157460]; aristolochic acid A [PMID 33212167]; benzo[a]pyrene [PMID 27901495, 30157460]; benzo[e]pyrene [PMID 30157460]; cisplatin [PMID 20705681, 27392435]; methapyrilene [PMID 30157460]; paclitaxel [PMID 20705681]; silicon dioxide [PMID 25895662]; sodium arsenite [PMID 29301061]; valproic acid [PMID 29154799].